# FPP/GGPP synthase
Organism: Homo sapiens
Source: UniProt family, family

Members (4):
FDPS, GGPS1, PDSS1, PDSS2